Compound: cis-(Homo)2-aconitate
KEGG compound C20581

## Properties
- Formula: C8H10O6
- Exact mass: 202.0477
- Mol weight: 202.16

## Reactions
- (R)-(Homo)2-citrate <=> cis-(Homo)2-aconitate + H2O (R10392, EC 4.2.1.114)
- cis-(Homo)2-aconitate + H2O <=> (-)-threo-Iso(homo)2-citrate (R10393, EC 4.2.1.114)

## Pathways
- Methane metabolism (map00680)
- Metabolic pathways (map01100)
- Microbial metabolism in diverse environments (map01120)
- 2-Oxocarboxylic acid metabolism (map01210)

## Modules
- 2-Oxocarboxylic acid chain extension, 2-oxoglutarate => 2-oxoadipate => 2-oxopimelate => 2-oxosuberate (M00608)

## Cross-references
- PubChem: 172232318
